[Cu-Zn] Superoxide dismutase complex
Organism: Mus musculus
Complex Portal accession: CPX-2898
Also called: Copper–zinc superoxide dismutase
Assembly: Homodimer

Catalyzes the breakdown of two superoxide molecules into dioxygen and hydrogen peroxide, detoxifying superoxide radicals, a by-product of oxidative phosphorylation.

Properties: Each subunit contains one copper ion, one zinc ion, and an intrasubunit disulfide bond. Stability of the SOD1 dimer is affected by the presence of the highly conserved disulphide bridge, Cys58–Cys147. Each subunit of the homodimer contains one Cu atom, which is the site of catalytic activity, and one Zn atom, which may contribute to the structural framework of the enzyme.

Gene Ontology: superoxide dismutase complex (GO:1902693); superoxide dismutase activity (GO:0004784); removal of superoxide radicals (GO:0019430)

Components:
copper(2+) (CHEBI:29036), 2 copies
zinc(2+) (CHEBI:29105), 2 copies
Sod1 (Superoxide dismutase [Cu-Zn], UniProt P08228), 2 copies

EC: 1.15.1.1
PDB structures: 3gtt
Evidence: physical interaction evidence used in manual assertion (ECO:0000353)